ACE2 (angiotensin I converting enzyme (peptidyl-dipeptidase A) 2)
Signalling relations curated in SPIKE. Organism: Homo sapiens.

Upstream: HNF1B regulates (effect not stated) ACE2 by transcription regulation [Senkel 2005, PMID 16297991]
Interacts with: CALM3 (IP) [PMID 18070603]